# MSN2 regulon

Organism: Candida glabrata CBS138
Source: YEASTRACT+
Targets: 13 genes: 0 with DNA binding evidence, 13 with expression evidence, 0 with both
Sign: positive means that the factor raises the gene's expression

Microarray analysis - wt vs TF mutant (indirect evidence; PMID 18547390). Strain CBS138. Condition: Glucose starvation. Genes positively regulated (13):
NTH2, CAGL0E00803g, CAGL0G06138g, CAGL0H08844g, CAGL0J06050g, CAGL0L06798g, CAGL0L11132g, CAGL0M13783g, FBP26, HSP12, PHM8, TPS1, TPS2

Microarray analysis - wt vs TF mutant (indirect evidence; PMID 18547390). Strain CBS138. Condition: osmotic stress (0.5M NaCl). Genes positively regulated (13):
NTH2, CAGL0E00803g, CAGL0G06138g, CAGL0H08844g, CAGL0J06050g, CAGL0L06798g, CAGL0L11132g, CAGL0M13783g, FBP26, HSP12, PHM8, TPS1, TPS2

Northern blot - wt vs TF mutant (indirect evidence; PMID 18547390). Strain CBS138. Condition: Glucose starvation. Genes positively regulated (3):
CAGL0M13783g, TPS1, TPS2

Northern blot - wt vs TF mutant (indirect evidence; PMID 18547390). Strain CBS138. Condition: osmotic stress (0.5M NaCl). Genes positively regulated (3):
CAGL0M13783g, TPS1, TPS2

Systematic name: CAGL0F05995g
